FprA NADPH:ferredoxin reductase; NADP+-dependent ferredoxin reductase; FPR (fprA, PA3397); also called fpr

Organism: Pseudomonas aeruginosa PAO1
Location: Cytoplasmic
General function: chlorophyll metabolic process, cofactor biosynthetic process, heme catabolic process, generation of precursor metabolites and energy, oxidation-reduction process, heme catabolic process
Specific function: nucleoside diphosphate kinase activity, oxidoreductase activity

Gene Ontology:
Function: nucleoside diphosphate kinase activity; oxidoreductase activity
Process: chlorophyll metabolic process; cofactor biosynthetic process; heme catabolic process; generation of precursor metabolites and energy; oxidation-reduction process; heme catabolic process